RHEA:31615: dTDP-3-amino-3,6-dideoxy-alpha-D-galactopyranose N,N-dimethyltransferase

Enzyme classification: EC 2.1.1.236, dTDP-3-amino-3,6-dideoxy-alpha-D-galactopyranose N,N-dimethyltransferase
Equation: dTDP-3-amino-3,6-dideoxy-alpha-D-galactopyranose + 2 S-adenosyl-L-methionine = dTDP-D-ravidosamine + 2 S-adenosyl-L-homocysteine + 2 H(+)
Left side:
- dTDP-3-amino-3,6-dideoxy-alpha-D-galactopyranose [dTDP-3-amino-3,6-dideoxy-α-D-galactopyranose(1−)]: CHEBI:63305; formula C16H26N3O14P2, charge -1; SMILES Cc1cn([C@H]2C[C@H](O)[C@@H](COP(=O)([O-])OP(=O)([O-])O[C@H]3O[C@H](C)[C@H](O)[C@H]([NH3+])[C@H]3O)O2)c(=O)[nH]c1=O
- 2 x S-adenosyl-L-methionine [S-adenosyl-L-methionine zwitterion]: CHEBI:59789; formula C15H23N6O5S, charge 1; SMILES C[S+](CC[C@H]([NH3+])C(=O)[O-])C[C@H]1O[C@@H](n2cnc3c(N)ncnc32)[C@H](O)[C@@H]1O
Right side:
- dTDP-D-ravidosamine [dTDP-D-ravidosamine(1−)]: CHEBI:63304; formula C18H30N3O14P2, charge -1; SMILES Cc1cn([C@H]2C[C@H](O)[C@@H](COP(=O)([O-])OP(=O)([O-])O[C@H]3O[C@H](C)[C@H](O)[C@H]([NH+](C)C)[C@H]3O)O2)c(=O)[nH]c1=O
- 2 x S-adenosyl-L-homocysteine [S-adenosyl-L-homocysteine zwitterion]: CHEBI:57856; formula C14H20N6O5S, charge 0; SMILES Nc1ncnc2c1ncn2[C@@H]1O[C@H](CSCC[C@H]([NH3+])C(=O)[O-])[C@@H](O)[C@H]1O
- 2 x H(+) [hydron]: CHEBI:15378; formula H, charge 1; SMILES [H+]
Reaction SMILES (left to right): CC1=CN([C@H]2C[C@H](O)[C@@H](COP(=O)([O-])OP(=O)([O-])O[C@H]3O[C@H](C)[C@H](O)[C@H]([NH3+])[C@H]3O)O2)C(=O)NC1=O.C[S+](CC[C@H]([NH3+])C(=O)[O-])C[C@H]1O[C@@H](N2C=NC3=C2N=CN=C3N)[C@H](O)[C@@H]1O.C[S+](CC[C@H]([NH3+])C(=O)[O-])C[C@H]1O[C@@H](N2C=NC3=C2N=CN=C3N)[C@H](O)[C@@H]1O>>CC1=CN([C@H]2C[C@H](O)[C@@H](COP(=O)([O-])OP(=O)([O-])O[C@H]3O[C@H](C)[C@H](O)[C@H]([NH+](C)C)[C@H]3O)O2)C(=O)NC1=O.NC1=NC=NC2=C1N=CN2[C@@H]1O[C@H](CSCC[C@H]([NH3+])C(=O)[O-])[C@@H](O)[C@H]1O.NC1=NC=NC2=C1N=CN2[C@@H]1O[C@H](CSCC[C@H]([NH3+])C(=O)[O-])[C@@H](O)[C@H]1O.[H+].[H+]
Status: approved, chemically balanced.
Cross-references: MetaCyc RXN-12773; KEGG R09821

Enzymes curated in Swiss-Prot (1 proteins, 1 organisms):
- Streptomyces ravidus: ravNMT, dTDP-3-amino-3,6-dideoxy-alpha-D-galactopyranose N,N-dimethyltransferase (D1H0I7; physiological direction left-to-right; experimental; PMID:21264378)

Literature: PMID:21264378
